Organism: Homo sapiens
Source: HTRIdb
Content: experimentally verified transcription factor binding to human genes, grouped by technique and paper

Chromatin Immunoprecipitation, PMID 19340300 (1):
- CDKN2A (cyclin dependent kinase inhibitor 2A)

Transcription factor: ZNF184 (zinc finger protein 184)
